Pathway figure: Phospholipase C Isozymes Are Deregulated in Colorectal Cancer – Insights Gained from Gene Set Enrichment Analysis of the Transcriptome
Paper: Phospholipase C Isozymes Are Deregulated in Colorectal Cancer – Insights Gained from Gene Set Enrichment Analysis of the Transcriptome. Stine A. Danielsen, et al. PLoS One. 2011;6(9):e24419. PMC3164721, F1
Automatic matches of the figure's words to Homo sapiens gene names (unchecked): KRAS, APC, TP53, PIK3CA, PTEN, BRAF, BAX, MLH1, GRB2, RHO, AKT1, FOXN1

Caption: A) Key genes targeted in the various CRC phenotypes during development from precursor lesions to carcinomas. Genes in bold represent MAPK, PI3K, and TP53 signaling networks, and their mutation status have previously been determined . B) The figure shows how part of the phosphatidyl inositol network interacts with the canonical PI3K pathway. Genes of which mutation status data are used for association analyses in the current paper are colored in blue, pink and brown. Abbreviations: GPCR, G-protein coupled receptor; RTK, receptor tyrosine kinase.
